Biosynthesis of antibacterial compounds/ based on similarity

Organism: Bacillus subtilis 168
Source: SubtiWiki functional category

Parent categories: Lifestyles > Coping with stress

Genes and their functions:
- yhaJ (BSU_09965): unknown
   product: putative bacteriocin
   localization: cell membrane (according to UniProt)
- yukD (BSU_31900): export of yfjA, yukE, yxiB, ywqH
   product: ubiquitin-like protein, part of the type VII protein secretion system, putative bacteriocin
   reaction: export of yfjA, yukE, yxiB, ywqH [PMID 39436054, 24828531, 23861817, 11973144]; secretion and delivery of LXG domain toxins [PMID 34280190]
